c3a.1 (ZFIN:ZDB-GENE-990415-35)
Organism: Danio rerio
Type: Gene Ontology causal activity model

Annotated activities:
- c3a.1 acts causally upstream of or within chordate embryonic development [PMID 24926798]